RAAS schematic
Why Is COVID-19 More Severe in Patients With Diabetes? The Role of Angiotensin-Converting Enzyme 2, Endothelial Dysfunction and the Immunoinflammatory System. Jacob Roberts, et al. Front Cardiovasc Med. 2020;7:629933. PMC7886785, F3

RAAS schematic. Simplified schematic focusing on the activity of ACE and ACE2 and the resulting receptor activation. The vasoconstrictive activity of this pathway is mediated by AT1R activation, which also causes increased oxidative stress; MasR and AT2R activation leads to vasodilation and a reduction in oxidative stress. Receptors are in boxes; enzymes that processes signalling peptides are in ovals.

Possible Homo sapiens genes, matched automatically to the figure's text: ACE, ACE2, AGTR1
